Lamp3 (MGI:MGI:2441659)
Organism: Mus musculus
Type: Gene Ontology causal activity model

Annotated activities:
- Lamp3 has no recorded molecular function [no data found: GO_REF:0000015]
Other statements:
- Lamp3 (located in alveolar lamellar body membrane (part of pulmonary alveolar type 2 cell; part of lung alveolus)) [direct assay: PMID 14982840]
- Lamp3 (located in lysosomal membrane) [direct assay: PMID 12938238]